atp6v1f (ZFIN:ZDB-GENE-040718-259)
GO-CAM causal activity model. Organism: Danio rerio.

Annotated activities:
- atp6v1f acts causally upstream of or within retina development in camera-type eye [PMID 15716491]
- atp6v1f acts causally upstream of or within regulation of cilium assembly [PMID 26254189]
- atp6v1f acts causally upstream of or within regulation of cell population proliferation [PMID 26254189]
- atp6v1f acts causally upstream of or within regulation of heart looping [PMID 26254189]
- atp6v1f acts causally upstream of or within Kupffer's vesicle development [PMID 26254189]
- atp6v1f acts causally upstream of or within notochord cell vacuolation [PMID 23460678]
Other statements:
- atp6v1f (located in plasma membrane) [PMID 26254189]